FAM20A: pathway-derived functional interactions
Reactome functional interaction network. Organism: Homo sapiens.

FAM20A acts on [activation] ADAM10, AFP, AHSG, ALB, AMBN, AMELX, AMTN, ANO8, APLP2, APOA1, APOA2, APOA5, APOB, APOE, APOL1, APP, BMP15, BMP4, BPIFB2, C3, C4A, CALU, CCN1, CDH2, CHGB, CHRDL1, CKAP4, CP, CSF1, CST3, DMP1, DNAJC3, ENAM, EVA1A, F5, FBN1, FGA, FGF23, FGG, FN1, FSTL1, FSTL3, FUCA2, GAS6, GOLM1, GPC3, HRC, HSP90B1, IGFBP1, IGFBP3, IGFBP4, IGFBP5, IGFBP7, IL6, ITIH2, KNG1, KTN1, LAMB1, LAMB2, LAMC1, LGALS1, LTBP1, MATN3, MBTPS1, MELTF, MEN1, MEPE, MFGE8, MGAT4A, MIA3, MSLN, MXRA8, NOTUM, NUCB1, P4HB, PCSK9, PDIA6, PENK, PNPLA2, PRKCSH, PROC, PRSS23, QSOX1, RCN1, SCG2, SCG3, SDC2, SERPINA1, SERPINA10, SERPINC1, SERPIND1, SHISA5, SPARCL1, SPP1, SPP2, STC2, TF, TGOLN2, TIMP1, TMEM132A, TNC, VCAN, VGF, VWA1, WFS1.
FAM20A is functionally linked, without direction, to [same complex, same reaction] FAM20C.